Reaction: a [histone H3]-L-lysine-4 (MNXM1089746) + 2 S-adenosyl-L-methionine (MNXM1363767) = a [histone H3]-N6,N6-dimethyl-L-lysine-4 (MNXM1089748) + 2 S-adenosyl-L-homocysteine (MNXM1102167) + 2 H(+) (MNXM1)
Mass and charge balanced.
Compounds:
- a [histone H3]-L-lysine-4 (MNXM1089746; metacycM:Histone-H3-K4), C6H13N2O*2, charge 1, SMILES [*]N[C@@H](CCCC[NH3+])C([*])=O
- S-adenosyl-L-methionine (MNXM1363767; chebi:59789), C15H23N6O5S, charge 1, SMILES C[S+](CC[C@H]([NH3+])C(=O)[O-])C[C@H]1O[C@@H](N2C=NC3=C2N=CN=C3N)[C@H](O)[C@@H]1O
- a [histone H3]-N6,N6-dimethyl-L-lysine-4 (MNXM1089748; metacycM:Histone-H3-K4m2), C8H17N2O*2, charge 1, SMILES [*]N[C@@H](CCCC[NH+](C)C)C([*])=O
- S-adenosyl-L-homocysteine (MNXM1102167; chebi:57856), C14H20N6O5S, charge 0, SMILES NC1=NC=NC2=C1N=CN2[C@@H]1O[C@H](CSCC[C@H]([NH3+])C(=O)[O-])[C@@H](O)[C@H]1O
- H(+) (MNXM1; mnx:PROTON), H, charge 1, SMILES [H+]

The same reaction in each source database:
- MetaCyc: 2 S-adenosyl-L-methionine + a [histone H3]-L-lysine-4 => 2 S-adenosyl-L-homocysteine + a [histone H3]-N6,N6-dimethyl-L-lysine-4 + 2 H+

Names: [histone H3]-lysine(4) N-dimethyltransferase
EC numbers: 2.1.1.370 ([histone H3]-lysine(4) N-dimethyltransferase)
Source identifiers: MetaCyc RXN-21595
MetaNetX MNXR193244
